Organism: Pyrobaculum aerophilum (strain ATCC 51768 / DSM 7523 / JCM 9630 / CIP 104966 / NBRC 100827 / IM2)

Member: Pyridoxal 5'-phosphate synthase subunit PdxS, gene pdxS (PAE2819), UniProt Q8ZUF0, EC 4.3.3.6
  aldehydo-D-ribose 5-phosphate + D-glyceraldehyde 3-phosphate + L-glutamine = pyridoxal 5'-phosphate + L-glutamate + phosphate + 3 H2O + H(+) [RHEA:31507]
  Evidence for the pathway: by sequence model
Member: Pyridoxal 5'-phosphate synthase subunit PdxT, gene pdxT (PAE2820), UniProt Q8ZUE9, EC 4.3.3.6, 3.5.1.2
  aldehydo-D-ribose 5-phosphate + D-glyceraldehyde 3-phosphate + L-glutamine = pyridoxal 5'-phosphate + L-glutamate + phosphate + 3 H2O + H(+) [RHEA:31507]
  L-glutamine + H2O = L-glutamate + NH4(+) [RHEA:15889]
  Evidence for the pathway: by sequence model

Pathway: pyridoxal 5'-phosphate biosynthesis (cofactor biosynthesis) in Pyrobaculum aerophilum (strain ATCC 51768 / DSM 7523 / JCM 9630 / CIP 104966 / NBRC 100827 / IM2).
